N-oleoylserinol
Mus musculus, Comparative Toxicogenomics Database, MeSH C495214

Effects on cell and tissue processes:
- N-oleoylserinol results in increased apoptotic DNA fragmentation, in Neurons, Cell Line (PMID 11574545)
- [ST8SIA1 protein affects the abundance of Gangliosides] inhibits the reaction [N-oleoylserinol results in increased apoptotic DNA fragmentation], in Neurons, Cell Line (PMID 11574545)
- N-oleoylserinol results in increased apoptotic process, in Neurons, Cell Line (PMID 11574545)
- [ST8SIA1 protein affects the abundance of Gangliosides] inhibits the reaction [N-oleoylserinol results in increased apoptotic process], in Neurons, Cell Line (PMID 11574545)
